Relations of Homo sapiens ULK2 in PhosphoSitePlus, through Pathway Commons

ULK2 controls phosphorylation of BECN1 [PMID 19369195, 23186163, 23312004, 26118643, 28238651, 29313410 and 1 more]; DENND3 [PMID 22115753, 22617229, 23749302, 24719451, 25925668, 27251275]; PIK3C3 [PMID 26118643, 33531625]; RPTOR [PMID 18439900, 18452278, 18669648, 18691976, 19346248, 19369195 and 60 more]; SEC16A [PMID 27203176]; STING1 [PMID 24119841, 25636800, 26118643, 31527250, 32268090, 32351706 and 18 more]; STX17 [PMID 19413330, 19664994, 23186163, 23312004, 23749302, 24670416 and 2 more].
ULK2 has its phosphorylation controlled by PRKACA [PMID 26052940].